MNXR203106: reaction in the MetaNetX namespace

Reaction: NADH (MNXM10) + 3-diazoavenalumate (MNXM1410610) + H(+) (MNXM1) = avenalumate (MNXM119539) + N2 (MNXM51036) + NAD(+) (MNXM8)
Mass and charge balanced.
Compounds:
- NADH (MNXM10; chebi:57945), C21H27N7O14P2, charge -2, SMILES NC(=O)C1=CN([C@@H]2O[C@H](COP(=O)([O-])OP(=O)([O-])OC[C@H]3O[C@@H](N4C=NC5=C4N=CN=C5N)[C@H](O)[C@@H]3O)[C@@H](O)[C@H]2O)C=CC1
- 3-diazoavenalumate (MNXM1410610; chebi:229670), C11H7N2O3, charge -1, SMILES [N-]=[N+]=C1C=C(/C=C/C=C/C(=O)[O-])C=CC1=O
- H(+) (MNXM1; mnx:PROTON), H, charge 1, SMILES [H+]
- avenalumate (MNXM119539; chebi:231422), C11H9O3, charge -1, SMILES O=C([O-])/C=C/C=C/C1=CC=C(O)C=C1
- N2 (MNXM51036; chebi:17997), N2, charge 0, SMILES N#N
- NAD(+) (MNXM8; chebi:57540), C21H26N7O14P2, charge -1, SMILES NC(=O)C1=CC=C[N+]([C@@H]2O[C@H](COP(=O)([O-])OP(=O)([O-])OC[C@H]3O[C@@H](N4C=NC5=C4N=CN=C5N)[C@H](O)[C@@H]3O)[C@@H](O)[C@H]2O)=C1

The same reaction in each source database:
- Rhea 79967: 3-diazoavenalumate + NADH + H(+) = avenalumate + N2 + NAD(+)
